A biochemical reaction

Equation
UDP-glucose + alpha-D-Glucose 6-phosphate <=> UDP + alpha,alpha'-Trehalose 6-phosphate

Compounds
- UDP (C00015, C9H14N2O12P2)
- UDP-glucose (C00029, C15H24N2O17P2)
- alpha-D-Glucose 6-phosphate (C00668, C6H13O9P)
- alpha,alpha'-Trehalose 6-phosphate (C00689, C12H23O14P)

Substrate-product pairs
- UDP / UDP-glucose (RC00005)
- alpha-D-Glucose 6-phosphate / alpha,alpha'-Trehalose 6-phosphate (RC00049)
- UDP-glucose / alpha,alpha'-Trehalose 6-phosphate (RC02748)

Pathways
- Starch and sucrose metabolism (map00500)
- Metabolic pathways (map01100)
- Biosynthesis of secondary metabolites (map01110)

Name of this reaction: UDPglucose:D-glucose-6-phosphate 1-alpha-D-glucosyltransferase
KEGG reaction R02737

Enzymes
- alpha,alpha-trehalose-phosphate synthase (UDP-forming) (EC 2.4.1.15)

Orthologs
- trehalose 6-phosphate synthase (otsA, K00697): budding yeast TPS1; E. coli otsA
- trehalose 6-phosphate synthase/phosphatase (TPS, K16055): budding yeast TPS2; Arabidopsis TPS7, TPS2, TPS3, TPS9, TPS10, ATTPS6, TPS8, TPS1, TPS11, TPS5, TPS4

Comment
- Same as: R06226
